Pathway figure: Various Wnts in hair growth cycle
Paper: Targeting Wnt/β-Catenin Pathway for Developing Therapies for Hair Loss. Bu Young Choi. Int J Mol Sci. 2020 Jul;21(14):4915. PMC7404278, F2
Candidate Mus musculus genes, from OCR of the figure and alias matching: Wnt4, Wnt3a, Wnt10b, Wnt10a, Wnt7b

Caption: The role of various Wnts in hair growth cycle. Among the many signaling pathways implicated in HF development and growth, Wnt/β-catenin signaling in dermal papilla (DP) cells plays a critical role in mutual communication between DP and epithelial cells. The different types of Wnt play variable roles in HF morphogenesis and regeneration.
